15,9'-dicis-Phytofluene (cpd21011) in ModelSEED biochemistry

formula C40H62, charge 0, mass 542.0; SMILES CC(C)=CCC/C(C)=C/CC/C(C)=C\C=C\C(C)=C\C=C/C=C(\C)CC/C=C(\C)CC/C=C(\C)CCC=C(C)C; InChIKey OVSVTCFNLSGAMM-IQEMYQFOSA-N

Synonyms: (15Z,9'Z)-di-cis-phytofluene; (6E,10Z,12E,14E,16Z,18E,22E,26E)-2,6,10,14,19,23,27,31-octamethyldotriaconta-2,6,10,12,14,16,18,22,26,30-decaene; (9cis,15cis)-7,7',8,8',11',12'-hexahydro-psi,psi-carotene; 15,9'-di-cis-phytofluene

KEGG C19765; MetaCyc CPD-13171; ChEBI 61990

Formed in:
- 15-cis-Phytoene + Plastoquinone <=> Plastoquinol + 15,9'-dicis-Phytofluene (rxn16496, EC 1.3.5.5)
- Plastoquinol-9 + 9,15,9'-tricis-zeta-Carotene => Plastoquinone A + 15,9'-dicis-Phytofluene (rxn22683)
- 2 H+ + 15-cis-Phytoene + Plastoquinone A <=> 15,9'-dicis-Phytofluene + plastoquinol A (rxn37621, EC 1.3.5.5)
- 15-cis-Phytoene + a plastoquinone <=> 15,9'-dicis-Phytofluene + a plastoquinol (rxn52225)
Consumed in:
- Plastoquinone + 15,9'-dicis-Phytofluene <=> Plastoquinol + 9,15,9'-tricis-zeta-Carotene (rxn16497, EC 1.3.5.5)
- Plastoquinol-9 + 15,9'-dicis-Phytofluene => 15-cis-Phytoene + Plastoquinone A (rxn22681)
- 2 H+ + Plastoquinone A + 15,9'-dicis-Phytofluene <=> 9,15,9'-tricis-zeta-Carotene + plastoquinol A (rxn37622, EC 1.3.5.5)
- 15,9'-dicis-Phytofluene + a plastoquinone <=> 9,15,9'-tricis-zeta-Carotene + a plastoquinol (rxn52226)